TNFRSF10B: innate immunity interactions
Curated in InnateDB. Organism: Homo sapiens.

- TNFRSF10B (TRAIL-R2) physically associates with DDX5 (P68) (physical association). coimmunoprecipitation, pancreatic ductal cell, pancreatic adenocarcinoma cell line, PMID 24120475
- TNFRSF10B (TRAIL-R2) physically associates with DGCR8 (physical association). coimmunoprecipitation, epithelial cell, carcinoma cell line, PMID 24120475
- TNFRSF10B (TRAIL-R2) physically associates with Drosha (physical association). coimmunoprecipitation, epithelial cell, carcinoma cell line, PMID 24120475
- TNFRSF10B (TRAIL-R2) physically associates with HNRNPA1 (physical association). coimmunoprecipitation, pancreatic ductal cell, pancreatic adenocarcinoma cell line, PMID 24120475
- TNFRSF10B (TRAIL-R2) physically associates with ILF2 (NF45) (physical association). coimmunoprecipitation, pancreatic ductal cell, pancreatic adenocarcinoma cell line, PMID 24120475
- TNFRSF10B (TRAIL-R2) physically associates with ILF3 (NF90/NF110)) (physical association). coimmunoprecipitation, pancreatic ductal cell, pancreatic adenocarcinoma cell line, PMID 24120475
- TNFRSF10B (TRAIL-R2) physically associates with microprocessor complex (DROSHA, DGCR8) and accessory proteins DDX5, ILF2, ILF3, and hnRNPA1 (complex assembly). coimmunoprecipitation, epithelial cell, carcinoma cell, PMID 24120475
- TNFRSF10B (TRAIL-R2) physically associates with microprocessor complex (DROSHA, DGCR8) and accessory proteins DDX5, ILF2, ILF3, and hnRNPA1 (complex assembly). confocal microscopy, epithelial cell, carcinoma cell line, PMID 24120475